A compound

Properties
- Formula: C3H7O7P
- Exact mass: 185.9929
- Mol weight: 186.06

Reactions
- this compound <=> Phosphoenolpyruvate + H2O (R00658, EC 4.2.1.11)
- this compound <=> 3-Phospho-D-glycerate (R01518, EC 5.4.2.11, 5.4.2.12)
- this compound + H2O <=> D-Glycerate + Orthophosphate (R01748, EC 3.1.3.20)
- this compound + ATP <=> 2,3-Bisphospho-D-glycerate + ADP (R02664, EC 2.7.2.16)
- D-Glycerate + ATP <=> this compound + ADP (R08572, EC 2.7.1.165)
- 2,3-Bisphospho-D-glycerate + H2O <=> this compound + Orthophosphate (R09532, EC 3.1.3.80)

Pathways
- Glycolysis / Gluconeogenesis (map00010)
- Pentose phosphate pathway (map00030)
- Glycine, serine and threonine metabolism (map00260)
- Glycerolipid metabolism (map00561)
- Glyoxylate and dicarboxylate metabolism (map00630)
- Methane metabolism (map00680)
- Biosynthesis of plant secondary metabolites (map01060)
- Biosynthesis of phenylpropanoids (map01061)
- Biosynthesis of terpenoids and steroids (map01062)
- Biosynthesis of alkaloids derived from shikimate pathway (map01063)
- Metabolic pathways (map01100)
- Biosynthesis of secondary metabolites (map01110)
- Microbial metabolism in diverse environments (map01120)
- Carbon metabolism (map01200)
- Biosynthesis of amino acids (map01230)
- Glucagon signaling pathway (map04922)
- Central carbon metabolism in cancer (map05230)

Modules
- Glycolysis (Embden-Meyerhof pathway), glucose => pyruvate (M00001)
- Glycolysis, core module involving three-carbon compounds (M00002)
- Gluconeogenesis, oxaloacetate => fructose-6P (M00003)
- Formaldehyde assimilation, serine pathway (M00346)

This compound is 2-Phospho-D-glycerate.
KEGG compound C00631
Also called: D-Glycerate 2-phosphate; 2-Phospho-(R)-glycerate

Cross-references
- PubChem: 3904
- KNApSAcK: C00000123
- PDB-CCD: 2PG[PDBj]
- NIKKAJI: J71.811D
